Signal and interaction networks of CD36
Investigating the association of CD36 gene polymorphisms (rs1761667 and rs1527483) with T2DM and dyslipidemia: Statistical analysis, machine learning based prediction, and meta-analysis. Ma’mon M. Hatmal, et al. PLoS One. 2021;16(10):e0257857. PMC8516279, F7

The upper illustration represents the potential signaling pathways of Ox-LDL/CD36 that promote T2DM and dyslipidemia. The oxidized low-density lipoprotein (Ox-LDL) initiates the activation of CD36 which bounds to membrane-associated Src family non-receptor tyrosine kinases. This interaction enables three main cytoplasmic signaling domains; nuclear factor kappa B (NF-κB), mitogen-activated protein kinase kinase kinase 2 (MEKK2), and Vav-mediated signaling pathways. Activation of NF-κB contributes to inducing the levels of thioredoxin interacting protein (TXNIP), which in turn activates the NLR family pyrin domain containing 3 (NLRP3) and promotes the production of inflammatory cytokines (e.g., TNF and IL-1). Also, by inducing microRNA (miR-204) expression which targets the insulin transcription factor (MafA), TXNIP contributes to inhibiting insulin production, and thus pancreatic beta-cell dysfunction. Activation of Vav-mediated signaling pathways results in complicated cellular mechanisms finished with increased in the generation of reactive oxygen species (ROS), due to promoting nicotinamide adenine dinucleotide phosphate (NADPH) oxidase activation, free fatty acid (FFA) uptake, and Ox-LDL uptake. Furthermore, through the c-Jun N-terminal protein kinase (JNK1/2) pathway, MEKK2 also promotes Ox-LDL uptake. Thereafter, the excessive generation of ROS causes oxidative damage, and thus results in pancreatic beta-cell dysfunction and evolution of dyslipidemia. The exacerbation of beta-cell dysfunction is involved in the progression of T2DM [–]. In the middle illustration, the edges indicate both functional and physical protein associations. Setting included minimum interaction score of 0.15. Max number of interactions is 10 in the first shell and 10 in the second shell. In the lower illustration, the edges indicate that the proteins are part of a physical complex. Setting included minimum interaction score of 0.4. Max number of interactions is 20 in the first shell, and none in the second shell. Line thickness indicates the strength of data support. Both the middle and lower illustrations were created using STRING database.

Text mining of the figure suggests these Homo sapiens genes: DGAT1, FABP1, HPS3, FABP4, SLC27A2, ACSS2, CD36, SRC, PPARA, APOA1, PLTP, LRRC15, APOB, STAB2, C1QTNF7, CREBBP, PPARG, TEFM, LAMB4, STAB1, TXNIP, CD14, UMOD, TLR4, CTNNB1, TLR6, MAFA, NLRP3, CDH1, TLR2, LY96, ZC3H10, MRPL39, CTNND1, PTGER3, TNKS2
